Pseudoecgonine + ATP + CoA <=> Pseudoecgonyl-CoA + AMP
KEGG reaction R06731

[Equation]
Pseudoecgonine + ATP + CoA <=> Pseudoecgonyl-CoA + AMP

[Compounds]
* ATP (C00002, C10H16N5O13P3)
* CoA (C00010, C21H36N7O16P3S)
* AMP (C00020, C10H14N5O7P)
* Pseudoecgonine (C12449, C9H15NO3)
* Pseudoecgonyl-CoA (C12450, C30H49N8O18P3S)

[Substrate-product pairs]
* CoA / Pseudoecgonyl-CoA (RC00004)
* Pseudoecgonine / Pseudoecgonyl-CoA (RC01438)

[Pathways]
* Tropane, piperidine and pyridine alkaloid biosynthesis (map00960)

[Enzymes]
* (EC 6.2.1.-)

[Comment]
* pseudoecgonyl-CoA synthase

[References]
* Lister DL et al. Degradation of cocaine by a mixed culture of Pseudomonas fluorescens MBER and Comamonas acidovorans MBLF. Appl Environ Microbiol 62:94-9 (1996) PMID:8572717
